A lipid-related gene of Homo sapiens (LIPID MAPS Proteome Database).

EC Number: 2.7.8.-
Catalytic Activity: 2 Phosphatidylglycerol = diphosphatidylglycerol + glycerol.
Function: Catalyzes the reversible phosphatidyl group transfer from one phosphatidylglycerol molecule to another to form cardiolipin (CL) (diphosphatidylglycerol) and glycerol.
Similarity: Belongs to the CDP-alcohol phosphatidyltransferase class-I family.
Subcellular Location: Mitochondrion inner membrane ; Multi-pass membrane protein .
Tissue Specificity: Highly expressed in tissues such as heart, skeletal muscle and liver.
KEGG pathways: Glycerophospholipid metabolism
Reactome pathways: Acyl chain remodelling of PG; Glycerophospholipid biosynthesis; Synthesis of CL
GO function: phosphotransferase activity, for other substituted phosphate groups (IEA)
GO process: cardiolipin biosynthetic process (TAS); glycerophospholipid biosynthetic process (TAS); phosphatidylglycerol acyl-chain remodeling (TAS); phospholipid metabolic process (TAS); small molecule metabolic process (TAS)
GO component: integral component of membrane (IEA); mitochondrial inner membrane (TAS)
Domains: CDP-alcohol phosphatidyltransferase

Together, these records describe CRLS1, cardiolipin synthase 1 (Homo sapiens).